Organism: Homo sapiens

Regulation collected from pathway and interaction resources:
CFAP53 (Cilia- and flagella-associated protein 53) activates [this gene product] [SIGNOR; PMID 33347437]
E2F4 (Transcription factor E2F4) regulates transcription of [this gene product] [HTRIdb; PMID 17531812]

Intercellular roles and location: ecm, extracellular, intracellular

Target: DNAH5
Identifier: Q8TE73
Protein name: Dynein axonemal heavy chain 5